Ortholog: EphA7
KEGG ortholog K05108
Symbol: EPHA7, EHK3, HEK11
EC: 2.7.10.1

## Pathways
* Axon guidance (map04360)

## Functional classification
* KEGG Orthology (KO) > Brite Hierarchies > Protein families: metabolism > Protein kinases
* Enzymes > 2. Transferases > 2.7  Transferring phosphorus-containing groups > 2.7.10  Protein-tyrosine kinases > 2.7.10.1  receptor protein-tyrosine kinase
* Protein kinases > Receptor tyrosine kinases (RTK) > EPH family [OT]

## Genes in model organisms
* Homo sapiens (human): EPHA7
* Mus musculus (house mouse): Epha7
* Rattus norvegicus (rat): Epha7
* Danio rerio (zebrafish): epha7

## Cross-references
* GO: 0005003

## References
* Fox GM et al. cDNA cloning and tissue distribution of five human EPH-like receptor protein-tyrosine kinases. Oncogene 10:897-905 (1995) PMID:7898931
* Pitulescu ME and Adams RH. Eph/ephrin molecules--a hub for signaling and endocytosis. Genes Dev 24:2480-92 (2010) doi:10.1101/gad.1973910
